A biochemical reaction

Equation:
Pelargonidin 3-O-(6-caffeoyl-beta-D-glucoside) 5-O-beta-D-glucoside + Malonyl-CoA <=> 4'''-Demalonylsalvianin + CoA

Compounds:
- CoA (C00010, C21H36N7O16P3S)
- Malonyl-CoA (C00083, C24H38N7O19P3S)
- Pelargonidin 3-O-(6-caffeoyl-beta-D-glucoside) 5-O-beta-D-glucoside (C12640, C36H37O18)
- 4'''-Demalonylsalvianin (C12641, C39H39O21)

Substrate-product pairs:
- CoA / Malonyl-CoA (RC00004)
- Pelargonidin 3-O-(6-caffeoyl-beta-D-glucoside) 5-O-beta-D-glucoside / 4'''-Demalonylsalvianin (RC00041)

Pathways:
- Anthocyanin biosynthesis (map00942)
- Biosynthesis of secondary metabolites (map01110)

Name of this reaction: malonyl-CoA:pelargonidin-3-O-(6-caffeoyl-beta-D-glucoside)-5-O-beta-D-glucoside 6'''-O-malonyltransferase
KEGG reaction R06799

Enzymes:
- anthocyanin 5-O-glucoside 6'''-O-malonyltransferase (EC 2.3.1.172)

Orthologs:
- anthocyanin 5-O-glucoside-6'''-O-malonyltransferase (5MaT1, K12934)

Comment:
- anthocyanin 5-O-glucoside 6'''-O-malonyltransferase

Cross-references:
- RHEA: 21991
